PTENP1-AS (Homo sapiens): relations recorded in Comparative Toxicogenomics Database

PTENP1-AS is affected by acrylamide [PMID 32763439]; aflatoxin B1 [PMID 30157460]; sodium arsenite [PMID 34032870].